MNXR180212: TR_met473_c_p

Reaction: 1-(9Z-octadecenoyl)-2-hexadecanoyl-3-beta-D-galactosyl-sn-glycerol (MNXM9557) [side 1] = 1-(9Z-octadecenoyl)-2-hexadecanoyl-3-beta-D-galactosyl-sn-glycerol (MNXM9557) [side 2]
Mass and charge balanced. Transport between compartments.

The same reaction in each source database:
- ModelSEED rxn32763 (TR_met473_c_p): 1-(9Z-octadecenoyl)-2-hexadecanoyl-3-O-beta-D-galactosyl-sn-glycerol [inside] = 1-(9Z-octadecenoyl)-2-hexadecanoyl-3-O-beta-D-galactosyl-sn-glycerol [outside]
- ModelSEED rxn32765 (TR_met473_c_m): 1-(9Z-octadecenoyl)-2-hexadecanoyl-3-O-beta-D-galactosyl-sn-glycerol [inside] = 1-(9Z-octadecenoyl)-2-hexadecanoyl-3-O-beta-D-galactosyl-sn-glycerol [outside]
